Proofreading thioesterase EntH (entH, b0597, UniProt P0A8Y8)

Organism: Escherichia coli K-12 MG1655
EC: 3.1.2.-
General function: enterobactin biosynthetic process
Specific function: Required for optimal enterobactin synthesis. Acts as a proofreading enzyme that prevents EntB misacylation by hydrolyzing the thioester bound existing between EntB and wrongly charged molecules. Displays esterase activity toward a wide range of substrates, including acyl-CoAs and aryl-CoAs.

Gene Ontology:
Function: cytoplasm; enterobactin biosynthetic process; hydrolase activity, acting on ester bonds; identical protein binding; thiolester hydrolase activity